Compound: O-Sinapoylglucarate
KEGG compound C02866

[Reactions]
- Sinapoyl-CoA + D-Glucarate <=> CoA + O-Sinapoylglucarate (R02899, EC 2.3.1.131)

[Cross-references]
- PubChem: 5802
- ChEBI: 16681
- J-GLOBAL: J2.740.810I
